Kruppel-like factor 15 (gene LOC407241, UniProt A2VE49, BMDBP01731)

Organism: Bos taurus
Type: enzyme
General function: Involved in nucleic acid binding

Associated metabolites
trans-Aconitic acid; Zinc